Glycolysis in Borrelia duttonii (strain Ly)

Class: Carbohydrate degradation

Sub-pathway: D-glyceraldehyde 3-phosphate from glycerone phosphate
Step 1 of 1: Triosephosphate isomerase, gene tpiA (BDU_59), UniProt B5RKV4, EC 5.3.1.1
  D-glyceraldehyde 3-phosphate = dihydroxyacetone phosphate [RHEA:18585]
  Location: Cytoplasm
  Evidence for the pathway: by sequence model

Sub-pathway: pyruvate from D-glyceraldehyde 3-phosphate
Step 2 of 5: Phosphoglycerate kinase, gene pgk (BDU_60), UniProt B5RKV5, EC 2.7.2.3
  (2R)-3-phosphoglycerate + ATP = (2R)-3-phospho-glyceroyl phosphate + ADP [RHEA:14801]
  Location: Cytoplasm
  Evidence for the pathway: by sequence model
Step 3 of 5: 2,3-bisphosphoglycerate-dependent phosphoglycerate mutase, gene gpmA (BDU_661), UniProt B5RMK4, EC 5.4.2.11
  (2R)-2-phosphoglycerate = (2R)-3-phosphoglycerate [RHEA:15901]
  Evidence for the pathway: by sequence model
Step 4 of 5: Enolase, gene eno (BDU_336), UniProt B5RLS2, EC 4.2.1.11
  (2R)-2-phosphoglycerate = phosphoenolpyruvate + H2O [RHEA:10164]
  Cofactors: Mg(2+)
  Location: Cytoplasm. Secreted. Cell surface
  Evidence for the pathway: by sequence model
